Organism: Homo sapiens
Source: HGNC, functional category of intercellular communication
Parent category: receptor

Members (14):
- EPHA1, EPHA10, EPHA2, EPHA3, EPHA4, EPHA5, EPHA6, EPHA7, EPHA8, EPHB1, EPHB2, EPHB3, EPHB4, EPHB6

Category: ephrin